N-acetyl-D-glucosamino-1,5-lactone (cpd39869) in ModelSEED biochemistry

formula C8H13NO6, charge 0; SMILES CC(=O)NC1C(=O)OC(CO)C(O)C1O; InChIKey NELQYZRSPDCGRQ-UHFFFAOYSA-N

Synonyms: 2-(acetylamino)-2-deoxy-D-gluconic acid delta-lactone; 2-acetamido-2-deoxy-1,5-gluconolactone; 2-acetamido-2-deoxy-D-glucono-(1,5)-lactone; 2-acetamido-2-deoxy-D-glucono-(1->5)-lactone; 2-acetamido-2-deoxy-D-glucono-1,5-lactone; 2-acetamido-2-deoxy-D-glucono-delta-lactone; 2-acetamido-2-deoxy-D-gluconolactone; CD 80110

ChEBI 42870

Formed in:
- O2 + N-Acetyl-D-glucosamine => H2O2 + N-acetyl-D-glucosamino-1,5-lactone (rxn56724)
Consumed in:
- H2O + N-acetyl-D-glucosamino-1,5-lactone <=> H+ + N-Acetyl-D-glucosaminate (rxn56725)